Doripenem Action Pathway (SMP0175262)

Organism: Escherichia coli
Category: Metabolite Pathway / Drug Action

Description:
Doripenem is an antibiotic of the penem class used to treat complicated intra-abdominal and urinary tract infections with activity against many gram-positive and gram-negative aerobic bacteria, as well as a variety of anaerobes. Doripenem exhibits a bactericidal mode of action. It works by binding to and inhibiting bacterial penicillin-binding proteins (PBPs). Upon binding to PBPs, ertapenem inhibits bacterial cell wall synthesis by interfering with the lengthening and strengthening of the peptidoglycan portion of the cell wall, thereby inhibiting cell wall synthesis.

Proteins:
Penicillin-binding protein 1A (mrcA, P02918)

Compounds and other labels in the diagram:
D-Alanine; D-Aspartic acid; Doripenem; Penicillin; Peptide

References:
PMID 29126136, PMID 32119447, PMID 3882429, PMID 9278503, PMID 16738553